Organism: Streptococcus pyogenes serotype M3 (strain SSI-1)

Sub-pathway: AMP from ADP
Step 1 of 1: Adenylate kinase, gene adk (SPs0063), UniProt P0DB93, EC 2.7.4.3
  AMP + ATP = 2 ADP [RHEA:12973]
  Location: Cytoplasm
  Evidence for the pathway: by sequence model

Sub-pathway: AMP from adenine
Step 1 of 1: Adenine phosphoribosyltransferase, gene apt (SPs1212), UniProt P0CZ63, EC 2.4.2.7
  AMP + diphosphate = 5-phospho-alpha-D-ribose 1-diphosphate + adenine [RHEA:16609]
  Location: Cytoplasm
  Evidence for the pathway: by sequence model

Pathway: AMP biosynthesis via salvage pathway (purine metabolism) in Streptococcus pyogenes serotype M3 (strain SSI-1).
